Pathway: fatty acid biosynthesis
Organism: Buchnera aphidicola subsp. Cinara cedri (strain Cc)

Class: Lipid metabolism

Member: Acyl carrier protein, gene acpP (BCc_218), UniProt Q057L2
  Location: Cytoplasm
  Function: Carrier of the growing fatty acid chain in fatty acid biosynthesis.
  Evidence for the pathway: by sequence model
